MNXR154510: Phosphomethylpyrimidine synthase

Reaction: 4-Amino-2-methyl-5-phosphomethylpyrimidine (MNXM1091947) + 5'-deoxyadenosine (MNXM1103313) + formate (MNXM39) + CO (MNXM726637) + L-methionine (MNXM738804) = 5-amino-1-(5-phospho-beta-D-ribosyl)imidazole (MNXM1105983) + S-adenosyl-L-methionine (MNXM1363767)
Not balanced or not checked.
Compounds:
- 4-Amino-2-methyl-5-phosphomethylpyrimidine (MNXM1091947; biggM:4a2mpmpmd)
- 5'-deoxyadenosine (MNXM1103313; chebi:17319), C10H13N5O3, charge 0, SMILES C[C@H]1O[C@@H](N2C=NC3=C2N=CN=C3N)[C@H](O)[C@@H]1O
- formate (MNXM39; chebi:15740), CHO2, charge -1, SMILES [H]C(=O)[O-]
- CO (MNXM726637; chebi:17245), CO, charge 0, SMILES [C-]#[O+]
- L-methionine (MNXM738804; chebi:57844), C5H11NO2S, charge 0, SMILES CSCC[C@H]([NH3+])C(=O)[O-]
- 5-amino-1-(5-phospho-beta-D-ribosyl)imidazole (MNXM1105983; chebi:137981), C8H13N3O7P, charge -1, SMILES NC1=C[NH+]=CN1[C@@H]1O[C@H](COP(=O)([O-])[O-])[C@@H](O)[C@H]1O
- S-adenosyl-L-methionine (MNXM1363767; chebi:59789), C15H23N6O5S, charge 1, SMILES C[S+](CC[C@H]([NH3+])C(=O)[O-])C[C@H]1O[C@@H](N2C=NC3=C2N=CN=C3N)[C@H](O)[C@@H]1O

The same reaction in each source database:
- BiGG AHMMPS2 (Phosphomethylpyrimidine synthase): 5'-Deoxyadenosine + Formate + H+ + L-Methionine + Carbon monoxide + 4-Amino-2-methyl-5-phosphomethylpyrimidine = 5-amino-1-(5-phospho-D-ribosyl)imidazole + S-Adenosyl-L-methionine
